Class: enzyme

Ligands:
12-Imidazolyl-1-dodecanol (inhibitor, inhibition; pKi 6.2; human; PMID 32701948)
compound 23 [PMID: 17125252] (inhibitor, inhibition, non-selective; pKi 7.4; human; PMID 17125252)

Target: CYP2E1
Family: CYP2 family: drug metabolising subset
Genes: human CYP2E1; mouse Cyp2e1; rat Cyp2e1